Regulon: XylR regulon
Organism: Bacillus pumilus SAFR-032
Source: RegPrecise 3
Regulator type: Transcription factor
Regulation mode: repressor
Size: 5 genes in 3 operons
Method: comparative genomics reconstruction; positions are relative to the first gene's start codon
Biological process: Xylose utilization
Effector: Xylose
Regulator family: ROK
Regulator locus tag: BPUM_1830
Regulog: XylR - Bacillales

Regulated operons:
- xynP-xynB. Site: AGTTTGTTTGGTCAATAAACTAAGA at -231 (score 6.1). Genes: xynP (BPUM_1832): Putative H+-xyloside symporter; xynB (BPUM_1831): Beta-xylosidase (EC 3.2.1.37).
- xylR. Site: ACTTTGTAAGTTGATTCAACAAACT at -191 (score 5.9). Genes: xylR (BPUM_1830): Transcriptional repressor of the xylose metabolism, ROK family.
- xylA-xylB. Site: AGTTTGTTGAATCAACTTACAAAGT at -47 (score 5.9). Genes: xylA (BPUM_1829): Xylose isomerase (EC 5.3.1.5); xylB (BPUM_1828): Xylulose kinase (EC 2.7.1.17).
